RHEA:67468: malonyl-CoA + H2O = malonyl-4'-phosphopantetheine + adenosine 3',5'-bisphosphate + 2 H(+)

Left side:
- malonyl-CoA [malonyl-CoA(5−)]: CHEBI:57384; formula C24H33N7O19P3S, charge -5; SMILES CC(C)(COP(=O)([O-])OP(=O)([O-])OC[C@H]1O[C@@H](n2cnc3c(N)ncnc32)[C@H](O)[C@@H]1OP(=O)([O-])[O-])[C@@H](O)C(=O)NCCC(=O)NCCSC(=O)CC(=O)[O-]
- H2O [water]: CHEBI:15377; formula H2O, charge 0; SMILES O
Right side:
- malonyl-4'-phosphopantetheine [S-malonyl-4'-phosphopantetheine(3−)]: CHEBI:172363; formula C14H22N2O10PS, charge -3; SMILES CC(C)(COP(=O)([O-])[O-])[C@@H](O)C(=O)NCCC(=O)NCCSC(=O)CC(=O)[O-]
- adenosine 3',5'-bisphosphate [adenosine 3',5'-bismonophosphate(4−)]: CHEBI:58343; formula C10H11N5O10P2, charge -4; SMILES Nc1ncnc2c1ncn2[C@@H]1O[C@H](COP(=O)([O-])[O-])[C@@H](OP(=O)([O-])[O-])[C@H]1O
- 2 x H(+) [hydron]: CHEBI:15378; formula H, charge 1; SMILES [H+]
Reaction SMILES (left to right): CC(C)(COP(=O)([O-])OP(=O)([O-])OC[C@H]1O[C@@H](N2C=NC3=C2N=CN=C3N)[C@H](O)[C@@H]1OP(=O)([O-])[O-])[C@@H](O)C(=O)NCCC(=O)NCCSC(=O)CC(=O)[O-].[H]O[H]>>CC(C)(COP(=O)([O-])[O-])[C@@H](O)C(=O)NCCC(=O)NCCSC(=O)CC(=O)[O-].NC1=NC=NC2=C1N=CN2[C@@H]1O[C@H](COP(=O)([O-])[O-])[C@@H](OP(=O)([O-])[O-])[C@H]1O.[H+].[H+]
Status: approved, chemically balanced.
Gene Ontology function: GO:0010945 coenzyme A diphosphatase activity
Specific form of: an acyl-CoA + H2O = an acyl-4'-phosphopantetheine + adenosine 3',5'-bisphosphate + 2 H(+) (RHEA:50044)

Enzymes curated in Swiss-Prot (11 proteins, 7 organisms):
- Mus musculus (Mouse): Nudt19, Acyl-coenzyme A diphosphatase NUDT19 (P11930; physiological direction left-to-right; experimental; PMID:29378847); Nudt7, Peroxisomal coenzyme A diphosphatase NUDT7 (Q99P30; physiological direction left-to-right; experimental; PMID:29378847); Nudt8, Mitochondrial coenzyme A diphosphatase NUDT8 (Q9CR24; physiological direction left-to-right; experimental; PMID:31004344)
- Gallus gallus (Chicken): NUDT19, Acyl-coenzyme A diphosphatase NUDT19 (Q5ZL13; physiological direction left-to-right; by similarity)
- Homo sapiens (Human): NUDT19, Acyl-coenzyme A diphosphatase NUDT19 (A8MXV4; physiological direction left-to-right; by similarity); NUDT7, Peroxisomal coenzyme A diphosphatase NUDT7 (P0C024; physiological direction left-to-right; by similarity); NUDT8, Mitochondrial coenzyme A diphosphatase NUDT8 (Q8WV74; physiological direction left-to-right; by similarity)
- Mus caroli (Ryukyu mouse) (Ricefield mouse): Nudt19, Acyl-coenzyme A diphosphatase NUDT19 (Q7M0H3; physiological direction left-to-right; by similarity)
- Mus saxicola (Elliot's brown spiny mouse) (Rock-loving mouse): Nudt19, Acyl-coenzyme A diphosphatase NUDT19 (Q7M0H4; physiological direction left-to-right; by similarity)
- Rattus norvegicus (Rat): Nudt19, Acyl-coenzyme A diphosphatase NUDT19 (Q6AYD9; physiological direction left-to-right; by similarity)
- Xenopus laevis (African clawed frog): nudt19, Acyl-coenzyme A diphosphatase NUDT19 (Q5PQ50; physiological direction left-to-right; by similarity)

Literature: PMID:31004344
